Caption: Proposed egress pathway of SARS‐CoV‐2. Assembly of progeny SARS‐CoV‐2 virions is initiated by the interaction of newly synthesized viral genomic RNA with the spike (S), membrane (M), envelope (E), and nucleocapsid (N) proteins, followed by budding into the lumen of the endoplasmic reticulum (ER) and the endoplasmic reticulum–Golgi intermediate compartment (ERGIC). The assembled virions are subsequently transported to the Golgi apparatus and trans‐Golgi network (TGN) for post‐translational modifications. In SARS‐CoV‐2, the egress of virions predominantly occurs through lysosomal exocytosis, a mechanism that is augmented by the ORF3a protein, thereby facilitating viral release. SARS‐CoV‐2 infection leads to the deacidification of lysosomes, a process mediated by the ORF3a and E proteins. This alteration in lysosomal pH impairs the enzymatic activities of cathepsins and other lysosomal degradation enzymes, potentially safeguarding nascent virions from premature proteolytic cleavage and degradation
Paper: SARS‐CoV‐2 enhances lysosomal exocytosis and deacidifies lysosomes to facilitate viral release. Fujun Qin, et al. mLife. 2026 Jun;5(3). PMC13327611, F7
Pathway figure: Proposed egress pathway of SARS‐CoV‐2
